Ortholog: cytochrome b translational activator protein CBS2, mitochondrial
KEGG ortholog K17665
Symbol: CBS2

Genes in model organisms:
- Saccharomyces cerevisiae (budding yeast): CBS2
